# (+)-Chrysanthenone
KEGG compound C11394

Properties
* Formula: C10H14O
* Exact mass: 150.1045
* Mol weight: 150.22

Classification
* Phytochemical compounds > Terpenoids > Monoterpenoids (C10) > Cyclic monoterpenes

Cross-references
* CAS: 38301-80-3
* PubChem: 13568
* ChEBI: 19
* KNApSAcK: C00003032
* NIKKAJI: J1.245.910F
